Pathway figure: FGF5 promoting secondary hair follicle growth
Paper: Increasing GSH-Px Activity and Activating Wnt Pathway Promote Fine Wool Growth in FGF5-Edited Sheep. Xue-Ling Xu, et al. Cells. 2024 Jun;13(11). PMC11172217, F10
Automatic matches of the figure's words to Homo sapiens gene names (unchecked): HGF, BAX, DKK2, NOTUM, FGF5, FGFR1, RNF43, CTNNB1, LEF1, WAS

Caption: Mechanisms of FGF5 promoting secondary hair follicle growth. FGF5 editing promotes fine wool growth by reducing cortisol concentration, increasing the antioxidant enzyme activity, and activating the Wnt pathway. Abbreviations: HGF, hepatocyte growth factor; FGF5, fibroblast growth factor 5; FGFR1, FGF receptor 1; GR, glucocorticoid receptor; LGR, leucine-rich repeat-containing G-protein-coupled receptor; RSPO, Rspondin; Wnt, Wingless-type; LRP, LD-related protein
